A drug group

Class:
Hormonal agent
DG02004  Progesterone
DG01666  Progesterone receptor agonist

Name of this drug group: Nomegestrol
KEGG drug group DG00468

Members:
D07222  Nomegestrol (USAN/INN)
D08281  Nomegestrol acetate (USAN)

Comment:
ATC code: G03DB04
